rraB
Escherichia coli K-12 MG1655, RegulonDB 14.5

Location: 4478473-4478889, forward strand
Promoter sequences: the transcription start is the capital letter

Genes in order:
1. rraB (b4255): ribonuclease E inhibitor protein B

Transcription units:
- rraB, from promoter rraBp1 (sigma70), start -89 from rraB, sequence tggctaacgcctcaatgaattaaaattcaatttatatggatgattattcatttgcaagtcTaaagcataaatctttgtcac. Strong evidence, PMID 19717586.
- rraB, from promoter rraBp2, start -28 from rraB, sequence aaagcataaatctttgtcacaaaggtggaggcaatgtcagtggtgtgtgacaataagagtAtcggcaggacattaagagga. Strong evidence, PMID 19717586.
